Pathway figure: Adenosine signaling in TAMs
Paper: Adenosine signaling in tumor-associated macrophages and targeting adenosine signaling for cancer therapy. Lei Yang, et al. Cancer Biol Med. 2024 Nov 15;21(11). PMC11667779, F3
Candidate Homo sapiens genes, from OCR of the figure and alias matching: ADO, TAM, ABR, ARG1

Caption: Overview of adenosine signaling in TAMs. Adenosine affects TAM accumulation, polarization, cytokine production, and angiogenesis within the TME. (A) Increasing TAM accumulation in the TME. Adenosine-rich TME promotes monocyte migration into tumor sites, thus increasing TAM accumulation. (B) Influencing macrophage polarization. Adenosine is involved in promoting macrophage polarization towards an M2-like phenotype through A1/2A/2B receptors, leading to the upregulation of ARG-1 and downregulation of iNOS expression. (C) Influencing macrophage cytokine production. Adenosine is implicated in regulating cytokine expression of macrophage. Activation of A2AR results in an increase in IL-10 and TGF-β, and a decrease in TNF-α, IL-8, IL-6, IL-12, and MIP-1α. (D) Regulating angiogenesis function. Adenosine signaling modulates the angiogenic function of TAMs by inducing VEGF production, potentially through A2AR and A2BR pathways. TAM, tumor-associated macrophage; TME, tumor microenvironment; ADO, adenosine; TNF-α, tumor necrosis factor-α; MIP1-α, macrophage inflammatory protein-1-α; iNOS, inducible nitric oxide synthase; VEGF, vascular endothelial growth factor; ARG-1, arginase 1
